ZKSCAN3 (zinc finger with KRAB and SCAN domains 3)
Signalling relations curated in SPIKE. Organism: Homo sapiens.

Interacts with: GRB2 [PMID 17474147]